MNXR129995: thioredoxin-disulfide reductase (NADPH)

Reaction: 2-Methyl-5-hydroxy-hydronaphthoquinone + 2 NADP(+) = plumbagin + 2 NADPH
Not balanced or not checked.
Compounds:
- 2-Methyl-5-hydroxy-hydronaphthoquinone (MNXM164150; sabiorkM:25623)
- NADP(+) (MNXM5; chebi:58349), C21H25N7O17P3, charge -3, SMILES NC(=O)C1=CC=C[N+]([C@@H]2O[C@H](COP(=O)([O-])OP(=O)([O-])OC[C@H]3O[C@@H](N4C=NC5=C4N=CN=C5N)[C@H](OP(=O)([O-])[O-])[C@@H]3O)[C@@H](O)[C@H]2O)=C1
- plumbagin (MNXM21012; chebi:8273), C11H8O3, charge 0, SMILES CC1=CC(=O)C2=C(O)C=CC=C2C1=O
- NADPH (MNXM738702; chebi:57783), C21H26N7O17P3, charge -4, SMILES NC(=O)C1=CN([C@@H]2O[C@H](COP(=O)([O-])OP(=O)([O-])OC[C@H]3O[C@@H](N4C=NC5=C4N=CN=C5N)[C@H](OP(=O)([O-])[O-])[C@@H]3O)[C@@H](O)[C@H]2O)C=CC1
EC numbers: 1.1.1; 1.8.1.9 (thioredoxin-disulfide reductase (NADPH))

The same reaction in each source database:
- SABIO-RK 10738: 2 H+ + 2 NADPH + 2-Methyl-5-hydroxy-1,4-naphthoquinone = 2 NADP+ + 2-Methyl-5-hydroxy-hydronaphthoquinone
